SEM1: pathway-derived functional interactions
Reactome functional interaction network. Organism: Homo sapiens.

SEM1 acts on [catalysis] AMER1, ANAPC1, ANAPC10, ANAPC11, ANAPC15, ANAPC16, ANAPC2, ANAPC4, ANAPC5, ANAPC7, APC, APOBEC3G, AURKA, AURKB, AXIN1, AXIN2, BIRC2, BIRC3, BTRC, BUB1B, BUB3, CCDC22, CCND1, CCNE1, CCNE2, CD4, CD40, CD40LG, CDC16, CDC20, CDC23, CDC25A, CDC26, CDC27, CDC6, CDK1, CDK2, CDKN1A, CDKN1B, CFTR, CKS1B, COMMD1, COP1, CRY1, CRY2, CSNK1A1, CTNNB1, CUL1, CUL2, CUL3, CUL5, DVL1, DVL2, DVL3, EGLN1, EGLN3, ELOB, ELOC, EPAS1, FBXL7, FBXO5, FZR1, GLI1, GLI2, GLI3, GMNN, GSK3B, GTSE1, HECW1, HIF1A, HIF3A, HIVEP3, HNRNPD, ITCH, KLHL12, LIMD1, LTA, LTB, LTBR, MAD2L1, MAP3K14, MAPK6, NF1, NFE2L2, NFKB1, NFKB2, NFKBIA, NFKBIB, NFKBIE, NOTCH4, NUMB, OAZ1, OAZ2, OAZ3, ODC1, ORC1, PAK2, PER1, PER2, PLK1, PRICKLE1, PTEN, PTTG1, RB1, RBX1, REL, RELA, RELB, RNF146, ROBO3, RPS27A, RUNX2, RUNX3, SHH, SKP1, SKP2, SMURF2, SPOP, SPRED1, SUFU, TNF, TNFRSF11A, TNFRSF12A, TNFRSF13C, TNFRSF1B, TNFSF11, TNFSF12, TNFSF13B, TNFSF14, TNKS, TNKS2, TP53, TP73, TRAF2, TRAF3, UBA52, UBB, UBC, UBE2C, UBE2D1, UBE2E1, UBE2S, UBXN7, VHL, WWP1, ZSWIM8.
SEM1 is acted on by [catalysis, same complex, shared input] BLM, RMI1, RMI2, TOP3A.
SEM1 is acted on by [catalysis] CHEK1, EME1, GEN1, MUS81, RTEL1, SLX1A, SLX4, SPIDR.
SEM1 is functionally linked, without direction, to [same complex, same reaction, shared input] FIGNL1, FIRRM.
SEM1 is functionally linked, without direction, to [same complex, shared input] ADRM1, ATM, BARD1, BRCA1, BRCA2, BRIP1, DNA2, EXO1, KAT5, MRE11, NBN, NEDD8, NUB1, PAAF1, PALB2, PSMA1, PSMA2, PSMA3, PSMA4, PSMA5, PSMA6, PSMA7, PSMA8, PSMB1, PSMB2, PSMB3, PSMB4, PSMB5, PSMB6, PSMB7, PSMC1, PSMC2, PSMC3, PSMC4, PSMC5, PSMC6, PSMD1, PSMD10, PSMD11, PSMD12, PSMD13, PSMD14, PSMD2, PSMD3, PSMD4, PSMD5, PSMD6, PSMD7, PSMD8, PSME4, RAD50, RAD51, RAD51AP1, RAD51B, RAD51C, RAD51D, RBBP8, RIPPLY2, TBX6, UBD, UCHL5, USP14, WRN, XRCC2, XRCC3.
SEM1 is functionally linked, without direction, to [shared input] ATR, ATRIP, HUS1, RAD1, RAD17, RAD9A, RAD9B, RFC2, RFC3, RFC4, RFC5, RHNO1, RPA1, RPA2, RPA3, TOPBP1.